# RbsR regulon

Organism: Pseudomonas aeruginosa PAO1
Source: RegPrecise 3
Regulator type: Transcription factor
Regulation mode: repressor
Size: 5 genes in 1 operons
Method: comparative genomics reconstruction; positions are relative to the first gene's start codon

Regulated operons:
- rbsB-rbsA-rbsC-rbsR-rbsK. Site: TAACGCAAACGTTTGCGTCT at -76 (score 6.5). Genes: rbsB (PA1946): Ribose ABC transport system, periplasmic ribose-binding protein RbsB (TC 3.A.1.2.1); rbsA (PA1947): Ribose ABC transport system, ATP-binding protein RbsA (TC 3.A.1.2.1); rbsC (PA1948): Ribose ABC transport system, permease protein RbsC (TC 3.A.1.2.1); rbsR (PA1949): Transcriptional repressor of ribose utilization, LacI family; rbsK (PA1950): Ribokinase (EC 2.7.1.15).

Biological process: Ribose utilization
Effector: Ribose
Regulator family: LacI
Regulator locus tag: PA1949
Regulog: RbsR - Pseudomonadaceae
